2-deoxy-D-ribose 1-phosphate degradation in Salmonella typhimurium (strain LT2 / SGSC1412 / ATCC 700720)

Class: Carbohydrate degradation

Sub-pathway: D-glyceraldehyde 3-phosphate and acetaldehyde from 2-deoxy-alpha-D-ribose 1-phosphate
Step 1 of 2: Phosphopentomutase, gene deoB (STM4569), UniProt P63923, EC 5.4.2.7
  2-deoxy-alpha-D-ribose 1-phosphate = 2-deoxy-D-ribose 5-phosphate [RHEA:27658]
  alpha-D-ribose 1-phosphate = D-ribose 5-phosphate [RHEA:18793]
  Cofactors: Mn(2+)
  Location: Cytoplasm
  Evidence for the pathway: by sequence model
Step 2 of 2: Deoxyribose-phosphate aldolase, gene deoC (STM4567), UniProt Q8ZJV8, EC 4.1.2.4
  2-deoxy-D-ribose 5-phosphate = D-glyceraldehyde 3-phosphate + acetaldehyde [RHEA:12821] PMID:4618079
  Location: Cytoplasm
  Evidence for the pathway: by sequence model
